EC 3.2.1.21: beta-glucosidase (BRENDA) (part 9 of 32)
Reaction: Hydrolysis of terminal, non-reducing beta-D-glucosyl residues with release of beta-D-glucose
Ki in Thermothelomyces thermophilus: 0.00026 mM for Nojirimycin (pH 5.4, 50°C) [Bhat 1993]; 0.008 mM for D-gluconolactone (pH 5.4, 50°C) [Bhat 1993]; 0.5 mM for D-glucose (pH 5.4, 50°C) [Bhat 1993]; 1.5 mM for D-glucose (at pH 5.0 and 60°C) [Bonfa 2018]
KM in Thermothelomyces thermophilus: 0.29 mM for 4-nitrophenyl beta-D-glucose (pH 5.4, 50°C) [Bhat 1993]; 0.35 mM for gentiobiose (pH 5.4, 50°C) [Bhat 1993]; 0.83 mM for cellobiose (pH 5.4, 50°C) [Bhat 1993]; 0.39 mM for 4-nitrophenyl beta-D-glucopyranoside (pH 5.0, 50°C) [Karnaouri 2013]; 2.64 mM for cellobiose (pH 5.0, 50°C) [Karnaouri 2013]; 0.52 mM for 4-nitrophenyl beta-D-glucopyranoside (at pH 5.0 and 60°C) [Bonfa 2018]; 8.5 mM for cellobiose (at pH 5.0 and 50°C) [Bonfa 2018]
Specific activity in Thermothelomyces thermophilus: 37 µmol/min/mg (pH 5.6, 50°) [Gaikwad 1994]; 89 µmol/min/mg (substrate 4-nitrophenyl beta-D-glucose, pH 5.4, 50°C) [Bhat 1993]; 20.6 µmol/min/mg (substrate lichenan. It , pH 5.0, 50°C) [Karnaouri 2013]; 30.7 µmol/min/mg (substrate cellobiose, pH 5.0, 50°C) [Karnaouri 2013]; 52 µmol/min/mg (substrate laminarin, pH 5.0, 50°C) [Karnaouri 2013]; 97.7 µmol/min/mg (substrate 4-nitrophenyl beta-D-glucopyranoside, pH 5.0, 50°C) [Karnaouri 2013]
Function in Thermothelomyces thermophilus: physiological function (beta-glucosidase and cellulases are secreted upon growth on cellulose. No secretion when grown on cellobiose) [Gaikwad 1994]; physiological function (in solid state fermentation using lignocellulosic materials as substrates, Myceliophthora thermophila JCP 1-4 is the best producer of endoglucanase (357,51 U/g), beta-glucosidase (45.42 U/g), xylanase (93,11 U/g) and avicelase (3.58 U/g) among the strain tested) [de Cassia Pereira 2015]
Localisation in Thermothelomyces thermophilus: cell wall [Gaikwad 1994]; extracellular [Bhat 1993, Karnaouri 2013]
Source tissue in Thermothelomyces thermophilus: culture fluid (beta-glucosidase and cellulases are secreted upon growth on cellulose. No secretion when grown on cellobiose) [Gaikwad 1994]; mycelium (beta-glucosidases are bound to mycelia during active growth when rapid cellulolysis occurs) [Gaikwad 1994]
Subunits in Thermothelomyces thermophilus: dimer (2 * 110000, SDS-PAGE) [Gaikwad 1994]; x * 90000, SDS-PAGE, x * 79819, calculated [Karnaouri 2013]; x * 50000, SDS-PAGE [Bonfa 2018]
Molecular weight in Thermothelomyces thermophilus: 240000 Da (gel filtration) [Gaikwad 1994]
pH optimum in Thermothelomyces thermophilus: 5.2 [Gaikwad 1994]; 5.5 [de Cassia Pereira 2015]; 5.4 [Bhat 1993]; 5 [Karnaouri 2013]; 4.5 (with cellobiose as substrate) [Bonfa 2018]; 5 (with 4-nitrophenyl beta-D-glucopyranoside as substrate) [Bonfa 2018]
pH range in Thermothelomyces thermophilus: 6 (more than 80% of maximum activity) [Karnaouri 2013]
Temperature optimum in Thermothelomyces thermophilus: 60 °C [Gaikwad 1994]; 70 °C [de Cassia Pereira 2015, Karnaouri 2013]; 65 °C [Bhat 1993]; 50 °C (with cellobiose as substrate) [Bonfa 2018]; 60 °C (with 4-nitrophenyl beta-D-glucopyranoside as substrate) [Bonfa 2018]
pI in Thermothelomyces thermophilus: 5.1 (calculated) [Karnaouri 2013]
pH stability in Thermothelomyces thermophilus: 3.5-7 [de Cassia Pereira 2015]; 4-6.5 (50°C, stable for at least 6 h) [Bhat 1993]; 3-7 (24 h, almost 90% residual activity) [Karnaouri 2013]
Thermal stability in Thermothelomyces thermophilus: 35-55 °C [de Cassia Pereira 2015]; 50 °C (pH 5.4, stable for 6 h) [Bhat 1993]; 60 °C (2 h, 25% loss of activity) [Bhat 1993]; 70 °C (complete loss of activity within 1 h) [Bhat 1993]; 60 °C (half-life 143 min) [Karnaouri 2013]; 60 °C (the enzyme is very stable at 60°C displaying a half-life of 855.6 min but it is easily denatured above this temperature) [Bonfa 2018]
Cloning in Thermothelomyces thermophilus: expression in Pichia pastoris [Karnaouri 2013]
Purification in Thermothelomyces thermophilus: after growth on cellulose [Bhat 1993]; Q-Sepharose resin column chromatography and Sephacrly S-100 gel filtration [Bonfa 2018]
Application in Thermothelomyces thermophilus: degradation (using enzymatic extract from Myceliophthora thermophila JCP 1-4 to saccharify sugarcane bagasse pretreated with microwaves and glycerol, glucose and xylose yields obtained are 15.6% and 35.13% (2.2 g/l and 1.95 g/l), respectively) [de Cassia Pereira 2015]
Names used in Thermothelomyces thermophilus: bgl3a [Karnaouri 2013]; BGL50 [Bonfa 2018]

Protein in uncultured microorganism: A0A1E1FFN6 (isolated from a compost metagenome) [Matsuzawa 2016]; A0A1E1FFN6 [Matsuzawa 2017]
Substrates and products in uncultured microorganism: 4-nitrophenyl beta-D-fucopyranoside + H2O -> 4-nitrophenol + D-fucose [Matsuzawa 2016]; 4-nitrophenyl beta-D-galactopyranoside + H2O -> 4-nitrophenol + D-galactose [Matsuzawa 2016]; 4-nitrophenyl beta-D-glucopyranoside + H2O -> 4-nitrophenol + D-glucose [Matsuzawa 2016]; 4-nitrophenyl alpha-D-glucopyranoside + H2O -> 4-nitrophenol + alpha-D-glucopyranose (7.4% of the activity with 4-nitrophenyl beta-D-galactopyranoside) [Matsuzawa 2017]; 4-nitrophenyl beta-D-fucopyranoside + H2O -> 4-nitrophenol + beta-D-fucopyranose (75% of the activity with 4-nitrophenyl beta-D-galactopyranoside) [Matsuzawa 2017]; 4-nitrophenyl beta-D-galactopyranoside + H2O -> 4-nitrophenol + beta-D-galactopyranose [Matsuzawa 2017]; 4-nitrophenyl beta-D-glucopyranoside + H2O -> 4-nitrophenol + beta-D-glucopyranose (71% of the activity with 4-nitrophenyl beta-D-galactopyranoside) [Matsuzawa 2017]; 4-nitrophenyl beta-D-xylopyranoside + H2O -> 4-nitrophenol + beta-D-xylopyranose (11% of the activity with 4-nitrophenyl beta-D-galactopyranoside) [Matsuzawa 2017]; cellobiose + H2O -> 2 beta-D-glucose [Matsuzawa 2017]; laminaribiose + H2O -> 2 beta-D-glucose [Matsuzawa 2017]; sophorose + H2O -> alpha-D-glucose + beta-D-glucose [Matsuzawa 2017]
Metals and ions in uncultured microorganism: CaCl2 (5 mM, 1.1fold activation) [Matsuzawa 2017]; ZnSO4 (5 mM, 1.26fold activation) [Matsuzawa 2017]
Activators (+) in uncultured microorganism: cellobiose [Matsuzawa 2017]; D-galactose [Matsuzawa 2017]; D-glucose [Matsuzawa 2017]; D-xylose [Matsuzawa 2017]; maltose [Matsuzawa 2017]
Inhibitors (-) in uncultured microorganism: CuSO4 (5 mM, 49% inhibition) [Matsuzawa 2017]; DMSO (10%, 21% inhibition. 25%, 85% inhibition) [Matsuzawa 2017]; EDTA (10 mM, 10% inhibition) [Matsuzawa 2017]; ethanol (10%, 79% inhibition. 25%, 97% inhibition) [Matsuzawa 2017]
KM in uncultured microorganism: 0.14 mM for 4-nitrophenyl beta-D-fucopyranoside (wild-type, pH 5.5, 75°C) [Matsuzawa 2016]; 0.21 mM for 4-nitrophenyl beta-D-glucopyranoside (wild-type, pH 5.5, 75°C) [Matsuzawa 2016]; 0.39 mM for 4-nitrophenyl beta-D-fucopyranoside (mutant N223Y, pH 5.5, 75°C) [Matsuzawa 2016]; 0.71 mM for 4-nitrophenyl beta-D-galactopyranoside (mutant N223Y, pH 5.5, 75°C) [Matsuzawa 2016]; 0.85 mM for 4-nitrophenyl beta-D-glucopyranoside (mutant N223Y, pH 5.5, 75°C) [Matsuzawa 2016]; 2.65 mM for 4-nitrophenyl beta-D-glucopyranoside (wild-type, presence of 500 mM D-glucose, pH 5.5, 75°C) [Matsuzawa 2016]; 3.61 mM for 4-nitrophenyl beta-D-galactopyranoside (wild-type, pH 5.5, 75°C) [Matsuzawa 2016]; 3.99 mM for 4-nitrophenyl beta-D-glucopyranoside (mutant N223Y, presence of 500 mM D-glucose, pH 5.5, 75°C) [Matsuzawa 2016]; 5 mM for 4-nitrophenyl beta-D-fucopyranoside (mutant N223Q, pH 5.5, 75°C) [Matsuzawa 2016]; 7.69 mM for 4-nitrophenyl beta-D-glucopyranoside (mutant N223Q, pH 5.5, 75°C) [Matsuzawa 2016]; 17.6 mM for 4-nitrophenyl beta-D-galactopyranoside (mutant N223Q, pH 5.5, 75°C) [Matsuzawa 2016]; 34.3 mM for 4-nitrophenyl beta-D-glucopyranoside (mutant N223Q, presence of 500 mM D-glucose, pH 5.5, 75°C) [Matsuzawa 2016]; 0.47 mM for 4-nitrophenyl beta-D-fucopyranoside (pH 6.0, 60°C, without additive) [Matsuzawa 2017]; 0.49 mM for 4-nitrophenyl beta-D-glucopyranoside (pH 6.0, 60°C, without additive) [Matsuzawa 2017]; 0.65 mM for 4-nitrophenyl beta-D-fucopyranoside (pH 6.0, 60°C, additive: 250 mM D-galactose) [Matsuzawa 2017]; 0.77 mM for 4-nitrophenyl beta-D-glucopyranoside (pH 6.0, 60°C, additive: 25 mM cellobiose) [Matsuzawa 2017]; 0.83 mM for 4-nitrophenyl beta-D-glucopyranoside (pH 6.0, 60°C, additive: 250 mM D-galactose) [Matsuzawa 2017]; 0.98 mM for 4-nitrophenyl beta-D-fucopyranoside (pH 6.0, 60°C, additive: 25 mM cellobiose) [Matsuzawa 2017]; 1.3 mM for 4-nitrophenyl beta-D-fucopyranoside (pH 6.0, 60°C, additive: 250 mM D-xylose) [Matsuzawa 2017]; 2.22 mM for 4-nitrophenyl beta-D-glucopyranoside (pH 6.0, 60°C, additive: 250 mM D-xylose) [Matsuzawa 2017]; 2.43 mM for 4-nitrophenyl beta-D-glucopyranoside (pH 6.0, 60°C, additive: 250 mM D-glucose) [Matsuzawa 2017]; 3.93 mM for 4-nitrophenyl beta-D-fucopyranoside (pH 6.0, 60°C, additive: 250 mM D-glucose) [Matsuzawa 2017]; 6.18 mM for 4-nitrophenyl beta-D-galactopyranoside (pH 6.0, 60°C, additive: 250 mM D-galactose) [Matsuzawa 2017]; 7.44 mM for 4-nitrophenyl beta-D-galactopyranoside (pH 6.0, 60°C, additive: 25 mM cellobiose) [Matsuzawa 2017]
KM in uncultured microorganism: 7.65 mM for 4-nitrophenyl beta-D-galactopyranoside (pH 6.0, 60°C, without additive) [Matsuzawa 2017]; 8.21 mM for 4-nitrophenyl beta-D-galactopyranoside (pH 6.0, 60°C, additive: 250 mM D-xylose) [Matsuzawa 2017]; 13.3 mM for 4-nitrophenyl beta-D-galactopyranoside (pH 6.0, 60°C, additive: 250 mM D-glucose) [Matsuzawa 2017]
kcat in uncultured microorganism: 6.94 s-1 for 4-nitrophenyl beta-D-glucopyranoside (wild-type, pH 5.5, 75°C) [Matsuzawa 2016]; 16 s-1 for 4-nitrophenyl beta-D-fucopyranoside (wild-type, pH 5.5, 75°C) [Matsuzawa 2016]; 17.6 s-1 for 4-nitrophenyl beta-D-galactopyranoside (mutant N223Y, pH 5.5, 75°C) [Matsuzawa 2016]; 30.8 s-1 for 4-nitrophenyl beta-D-galactopyranoside (wild-type, pH 5.5, 75°C) [Matsuzawa 2016]; 32.3 s-1 for 4-nitrophenyl beta-D-galactopyranoside (mutant N223Q, pH 5.5, 75°C) [Matsuzawa 2016]; 36.7 s-1 for 4-nitrophenyl beta-D-glucopyranoside (mutant N223Y, pH 5.5, 75°C) [Matsuzawa 2016]; 38.7 s-1 for 4-nitrophenyl beta-D-fucopyranoside (mutant N223Y, pH 5.5, 75°C) [Matsuzawa 2016]; 42.5 s-1 for 4-nitrophenyl beta-D-glucopyranoside (mutant N223Q, pH 5.5, 75°C) [Matsuzawa 2016]; 69 s-1 for 4-nitrophenyl beta-D-glucopyranoside (wild-type, presence of 500 mM D-glucose, pH 5.5, 75°C) [Matsuzawa 2016]; 80.4 s-1 for 4-nitrophenyl beta-D-fucopyranoside (mutant N223Q, pH 5.5, 75°C) [Matsuzawa 2016]; 82.8 s-1 for 4-nitrophenyl beta-D-glucopyranoside (mutant N223Q, presence of 500 mM D-glucose, pH 5.5, 75°C) [Matsuzawa 2016]; 145 s-1 for 4-nitrophenyl beta-D-glucopyranoside (mutant N223Y, presence of 500 mM D-glucose, pH 5.5, 75°C) [Matsuzawa 2016]; 31.2 s-1 for 4-nitrophenyl beta-D-glucopyranoside (pH 6.0, 60°C, without additive) [Matsuzawa 2017]; 34.8 s-1 for 4-nitrophenyl beta-D-fucopyranoside (pH 6.0, 60°C, without additive) [Matsuzawa 2017]; 91.1 s-1 for 4-nitrophenyl beta-D-glucopyranoside (pH 6.0, 60°C, additive: 25 mM cellobiose) [Matsuzawa 2017]; 95.6 s-1 for 4-nitrophenyl beta-D-galactopyranoside (pH 6.0, 60°C, without additive) [Matsuzawa 2017]; 108 s-1 for 4-nitrophenyl beta-D-glucopyranoside (pH 6.0, 60°C, additive: 250 mM D-galactose) [Matsuzawa 2017]; 117 s-1 for 4-nitrophenyl beta-D-fucopyranoside (pH 6.0, 60°C, additive: 250 mM D-galactose) [Matsuzawa 2017]; 128 s-1 for 4-nitrophenyl beta-D-galactopyranoside (pH 6.0, 60°C, additive: 250 mM D-galactose) [Matsuzawa 2017]; 129 s-1 for 4-nitrophenyl beta-D-galactopyranoside (pH 6.0, 60°C, additive: 25 mM cellobiose) [Matsuzawa 2017]; 142 s-1 for 4-nitrophenyl beta-D-fucopyranoside (pH 6.0, 60°C, additive: 25 mM cellobiose) [Matsuzawa 2017]; 187 s-1 for 4-nitrophenyl beta-D-galactopyranoside (pH 6.0, 60°C, additive: 250 mM D-glucose) [Matsuzawa 2017]; 197 s-1 for 4-nitrophenyl beta-D-galactopyranoside (pH 6.0, 60°C, additive: 250 mM D-xylose) [Matsuzawa 2017]; 236 s-1 for 4-nitrophenyl beta-D-glucopyranoside (pH 6.0, 60°C, additive: 250 mM D-glucose) [Matsuzawa 2017]
kcat in uncultured microorganism: 286 s-1 for 4-nitrophenyl beta-D-glucopyranoside (pH 6.0, 60°C, additive: 250 mM D-xylose) [Matsuzawa 2017]; 486 s-1 for 4-nitrophenyl beta-D-fucopyranoside (pH 6.0, 60°C, additive: 250 mM D-glucose) [Matsuzawa 2017]; 600 s-1 for 4-nitrophenyl beta-D-fucopyranoside (pH 6.0, 60°C, additive: 250 mM D-xylose) [Matsuzawa 2017]
kcat/KM in uncultured microorganism: 1.83 mM-1 s-1 for 4-nitrophenyl beta-D-galactopyranoside (mutant N223Q, pH 5.5, 75°C) [Matsuzawa 2016]; 2.41 mM-1 s-1 for 4-nitrophenyl beta-D-glucopyranoside (mutant N223Q, presence of 500 mM D-glucose, pH 5.5, 75°C) [Matsuzawa 2016]; 5.53 mM-1 s-1 for 4-nitrophenyl beta-D-glucopyranoside (mutant N223Q, pH 5.5, 75°C) [Matsuzawa 2016]; 8.52 mM-1 s-1 for 4-nitrophenyl beta-D-galactopyranoside (wild-type, pH 5.5, 75°C) [Matsuzawa 2016]; 16.1 mM-1 s-1 for 4-nitrophenyl beta-D-fucopyranoside (mutant N223Q, pH 5.5, 75°C) [Matsuzawa 2016]; 24.7 mM-1 s-1 for 4-nitrophenyl beta-D-galactopyranoside (mutant N223Y, pH 5.5, 75°C) [Matsuzawa 2016]; 26.1 mM-1 s-1 for 4-nitrophenyl beta-D-glucopyranoside (wild-type, presence of 500 mM D-glucose, pH 5.5, 75°C) [Matsuzawa 2016]; 32.3 mM-1 s-1 for 4-nitrophenyl beta-D-glucopyranoside (wild-type, pH 5.5, 75°C) [Matsuzawa 2016]; 36.4 mM-1 s-1 for 4-nitrophenyl beta-D-glucopyranoside (mutant N223Y, presence of 500 mM D-glucose, pH 5.5, 75°C) [Matsuzawa 2016]; 43.2 mM-1 s-1 for 4-nitrophenyl beta-D-glucopyranoside (mutant N223Y, pH 5.5, 75°C) [Matsuzawa 2016]; 98.3 mM-1 s-1 for 4-nitrophenyl beta-D-fucopyranoside (mutant N223Y, pH 5.5, 75°C) [Matsuzawa 2016]; 115 mM-1 s-1 for 4-nitrophenyl beta-D-fucopyranoside (wild-type, pH 5.5, 75°C) [Matsuzawa 2016]; 12.5 mM-1 s-1 for 4-nitrophenyl beta-D-galactopyranoside (pH 6.0, 60°C, without additive) [Matsuzawa 2017]; 14 mM-1 s-1 for 4-nitrophenyl beta-D-galactopyranoside (pH 6.0, 60°C, additive: 250 mM D-glucose) [Matsuzawa 2017]; 17.3 mM-1 s-1 for 4-nitrophenyl beta-D-galactopyranoside (pH 6.0, 60°C, additive: 25 mM cellobiose) [Matsuzawa 2017]; 20.7 mM-1 s-1 for 4-nitrophenyl beta-D-galactopyranoside (pH 6.0, 60°C, additive: 250 mM D-galactose) [Matsuzawa 2017]; 24 mM-1 s-1 for 4-nitrophenyl beta-D-galactopyranoside (pH 6.0, 60°C, additive: 250 mM D-xylose) [Matsuzawa 2017]; 63.7 mM-1 s-1 for 4-nitrophenyl beta-D-glucopyranoside (pH 6.0, 60°C, without additive) [Matsuzawa 2017]; 74.5 mM-1 s-1 for 4-nitrophenyl beta-D-fucopyranoside (pH 6.0, 60°C, without additive) [Matsuzawa 2017]; 96.8 mM-1 s-1 for 4-nitrophenyl beta-D-glucopyranoside (pH 6.0, 60°C, additive: 250 mM D-glucose) [Matsuzawa 2017]; 118 mM-1 s-1 for 4-nitrophenyl beta-D-glucopyranoside (pH 6.0, 60°C, additive: 25 mM cellobiose) [Matsuzawa 2017]; 124 mM-1 s-1 for 4-nitrophenyl beta-D-fucopyranoside (pH 6.0, 60°C, additive: 250 mM D-glucose) [Matsuzawa 2017]; 129 mM-1 s-1 for 4-nitrophenyl beta-D-glucopyranoside (pH 6.0, 60°C, additive: 250 mM D-galactose) [Matsuzawa 2017]
kcat/KM in uncultured microorganism: 129 mM-1 s-1 for 4-nitrophenyl beta-D-glucopyranoside (pH 6.0, 60°C, additive: 250 mM D-xylose) [Matsuzawa 2017]; 144 mM-1 s-1 for 4-nitrophenyl beta-D-fucopyranoside (pH 6.0, 60°C, additive: 25 mM cellobiose) [Matsuzawa 2017]; 181 mM-1 s-1 for 4-nitrophenyl beta-D-fucopyranoside (pH 6.0, 60°C, additive: 250 mM D-galactose) [Matsuzawa 2017]; 463 mM-1 s-1 for 4-nitrophenyl beta-D-fucopyranoside (pH 6.0, 60°C, additive: 250 mM D-xylose) [Matsuzawa 2017]
Specific activity in uncultured microorganism: 2.68 µmol/min/mg (substrate: 4-nitrophenyl alpha-D-glucopyranoside, pH 6.0, 60°C) [Matsuzawa 2017]; 4.15 µmol/min/mg (substrate: 4-nitrophenyl beta-D-xylopyranoside, pH 6.0, 60°C) [Matsuzawa 2017]; 25.7 µmol/min/mg (substrate: 4-nitrophenyl beta-D-glucopyranoside, pH 6.0, 60°C) [Matsuzawa 2017]; 27.2 µmol/min/mg (substrate: 4-nitrophenyl beta-D-fucopyranoside, pH 6.0, 60°C) [Matsuzawa 2017]; 36.2 µmol/min/mg (substrate: 4-nitrophenyl beta-D-galactopyranoside, pH 6.0, 60°C) [Matsuzawa 2017]
Variants in uncultured microorganism: N223Q (mutation results in reduced glucose tolerance and transglycosylation activity, and drastically changed substrate specificity) [Matsuzawa 2016]; N223Y (mutation results in reduced glucose tolerance and transglycosylation activity, and drastically changed substrate specificity) [Matsuzawa 2016]
pH optimum in uncultured microorganism: 5.5 (assay at) [Matsuzawa 2016]
Temperature optimum in uncultured microorganism: 75 °C (assay at) [Matsuzawa 2016]
Crystal structure in uncultured microorganism: in ligand-free form, and in complex form with D-glucose, with inhibitor isofagomine, and D-fucose, wild-type and mutants in residue N223, to 1.2-1.9 A resolution [Matsuzawa 2016]
Cloning in uncultured microorganism: cloned into the pET-28b vector. His-tagged MeBglD2 is expressed in Escherichia coli BL21(DE3) cells [Matsuzawa 2017]
Application in uncultured microorganism: biofuel production (the saccharification yield of rice straw using Trichoderma reesei cellulase is improved by the addition of MeBglD2. These results show that MeBglD2 can be used to improve plant biomass saccharification, because both substrates and products can activate its enzymatic activity) [Matsuzawa 2017]
Names used in uncultured microorganism: Td2F2 [Matsuzawa 2016]; MeBglD2 (beta-glucosidase/galactosidase/fucosidase activity, cf. 3.2.1.23 and 3.2.1.38) [Matsuzawa 2017]

Protein in Pyrococcus furiosus: celB (Q51723) [Bauer 1996, Kaper 2000, Nagatomo 2005, Bruins 2009, Nakabayashi 2014, Oh 2013, Li 2013, Young 2008]; studied in [Hansson 2001b, Kataoka 2014]; PF0073 (E7FHY4) [Kim 2010]
Substrates and products in Pyrococcus furiosus: 4-nitrophenyl beta-D-glucopyranoside + H2O -> 4-nitrophenol + D-glucopyranose [Bauer 1996, Oh 2013]; 2-nitrophenyl beta-1,4-D-galactopyranoside 6-phosphate + H2O -> ? [Kaper 2000]; 2-nitrophenyl beta-D-galactopyranoside + H2O -> 2-nitrophenol + beta-D-galactopyranose [Kaper 2000]; 2-nitrophenyl beta-D-galactopyranoside 6-phosphate + H2O -> 2-nitrophenol + beta-D-galactopyranose 6-phosphate [Kaper 2000]; 2-nitrophenyl beta-D-glucopyranoside + H2O -> 2-nitrophenol + D-glucopyranose [Kaper 2000, Oh 2013]; 4-nitrophenyl beta-D-glucoside + H2O -> 4-nitrophenol + beta-D-glucose [Nagatomo 2005, Young 2008]; the gelatin-immobilized enzyme also catalyzes the transfer of beta-D-glucose from cellobiose to 5-phenylpentanol forming 5-phenylpentyl beta-D-glucopyranoside [Nagatomo 2005]; 2-nitrophenyl beta-D-xylopyranoside + H2O -> 2-nitrophenol + beta-D-xylopyranose [Oh 2013]; 4-nitrophenyl alpha-L-rhamnopyranoside + H2O -> 4-nitrophenol + alpha-L-rhamnopyranose [Oh 2013]; 4-nitrophenyl beta-D-xylopyranoside + H2O -> 4-nitrophenol + beta-D-xylopyranose [Oh 2013]; ginsenoside R1 + H2O -> ginsenoside Rg1 + D-xylose (product: ginsenoside Rg1 i.e. 6alpha,20-bis(beta-D-glucopyranosyl)oxy-dammar-24-en-3beta,12beta-diol) [Oh 2013]; ginsenoside R2 + H2O -> ginsenoside Rh1 + D-xylose [Oh 2013]; ginsenoside Re + H2O -> ginsenoside Rg1 + L-rhamnose (ginsenoside Re i.e. 20-(beta-D-glucopyranosyl)oxy-6alpha-[alpha-L-rhamnopyranosyl-(1->2)-beta-D-glucopyranosyloxy]dammar-24-en-3beta,12beta-diol; product: ginsenoside Rg1 i.e. 6alpha,20-bis(beta-D-glucopyranosyl)oxy-dammar-24-en-3beta,12beta-diol) [Oh 2013]; ginsenoside Rf + H2O -> ginsenoside Rh1 + D-glucose [Oh 2013]; ginsenoside Rg2 + H2O -> ginsenoside Rh1 + L-rhamnose [Oh 2013]; the enzyme hydrolyzes the outer glycoside at the C-6 position in protopanaxatriol-type ginsenosides whereas the enzyme does not hydrolyze the inner glucoside at the C-6 position and the glucoside at the C-20 position [Oh 2013]; lactose + H2O -> D-glucose + D-galactose (preparation of lactose-free pasteurized milk with a recombinant thermostable beta-glucosidase) [Li 2013]; 4-nitrophenyl beta-D-glucoside + H2O -> 4-nitrophenol + beta-D-glucose (the enzyme catalysed both hydrolysis and transglycosylation) [Hansson 2001b]; the selectivity hexanol vs. water increases with increasing water activity in the reaction medium. It seems that the ideal condition for the transglycosylation reaction is a water activity close to 1.0 [Hansson 2001b]
Substrates and products in Pyrococcus furiosus: cellobiose + H2O -> 2 beta-D-glucose [Young 2008, Kim 2010]
Activators (+) in Pyrococcus furiosus: at -20 to 40 °C no significant enzymatic activity is detected in the absence of microwave irradiation. However, a greater than 4 orders of magnitude increase in enzymatic activity of Pfu CelB is achieved with 300 W of microwave irradiation [Young 2008]
Inhibitors (-) in Pyrococcus furiosus: 4-nitrophenol (the gelatin-immobilized enzyme is less sensitive than the native enzyme) [Nagatomo 2005]; D-glucose (the gelatin-immobilized enzyme is less sensitive than the native enzyme) [Nagatomo 2005]; phenol (the gelatin-immobilized enzyme is not sensitive in contrast to the native enzyme) [Nagatomo 2005]; Cu2+ (1 mM, 22% inhibition, not significantly stimulated or inhibited by other divalent cations) [Li 2013]
KM in Pyrococcus furiosus: 0.28 mM for 2-Nitrophenyl-beta-D-glucopyranoside [Kaper 2000]; 2.3 mM for 2-nitrophenyl-beta-D-galactopyranoside [Kaper 2000]; 31 mM for 2-nitrophenyl-beta-D-galactopyranoside-6-phosphate [Kaper 2000]; 20.3 mM for cellobiose (pH 5.5, 85°C) [Kim 2010]
kcat in Pyrococcus furiosus: 49 s-1 for 2-nitrophenyl beta-1,4-D-galactopyranoside 6-phosphate [Kaper 2000]; 860 s-1 for 2-Nitrophenyl-beta-D-glucopyranoside [Kaper 2000]; 2050 s-1 for 2-nitrophenyl-beta-D-galactopyranoside [Kaper 2000]; 594 s-1 for cellobiose (pH 5.5, 85°C) [Kim 2010]
kcat/KM in Pyrococcus furiosus: 0.03 mM-1 s-1 for 4-nitrophenyl beta-D-glucoside (pH 5.0, 95°C, mutant enzyme M424K/F426Y) [Hansson 2001a]; 0.04 mM-1 s-1 for 4-nitrophenyl beta-D-glucoside (pH 5.0, 95°C, mutant enzyme F426Y) [Hansson 2001a]; 0.13 mM-1 s-1 for 4-nitrophenyl beta-D-glucoside (pH 5.0, 95°C, mutant enzyme M424K) [Hansson 2001a]; 0.14 mM-1 s-1 for 4-nitrophenyl beta-D-glucoside (pH 5.0, 95°C, wild-type enzyme) [Hansson 2001a]; 29.3 mM-1 s-1 for cellobiose (pH 5.5, 85°C) [Kim 2010]
Specific activity in Pyrococcus furiosus: 0.05 µmol/min/mg (pH 5.5, 95°C, substrate: ginsenoside Rg2) [Oh 2013]; 0.06 µmol/min/mg (pH 5.5, 95°C, substrate: ginsenoside R2) [Oh 2013]; 0.23 µmol/min/mg (pH 5.5, 95°C, substrate: ginsenoside Re) [Oh 2013]; 0.6 µmol/min/mg (pH 5.5, 95°C, substrate: 4-nitrophenyl-alpha-L-rhamnopyranoside) [Oh 2013]; 0.69 µmol/min/mg (pH 5.5, 95°C, substrate: ginsenoside R1) [Oh 2013]; 6.8 µmol/min/mg (pH 5.5, 95°C, substrate: ginsenoside Rf) [Oh 2013]; 12.5 µmol/min/mg (pH 5.5, 95°C, substrate: 2-nitrophenyl-beta-D-xylopyranoside) [Oh 2013]; 117 µmol/min/mg (pH 5.5, 95°C, substrate: 4-nitrophenyl-beta-D-xylopyranoside) [Oh 2013]; 828 µmol/min/mg (pH 5.5, 95°C, substrate: 2-nitrophenyl-beta-D-glucopyranoside) [Oh 2013]; 1300 µmol/min/mg (pH 5.5, 95°C, substrate: 4-nitrophenyl-beta-D-glucopyranoside) [Oh 2013]; 694.6 µmol/min/mg (pH and temperature not specified in the publication) [Li 2013]
Source tissue in Pyrococcus furiosus: celB gene [Kaper 2000]
Variants in Pyrococcus furiosus: E417S (mutant with reduced pH optimum, increased Km and turnover number for 2-nitrophenyl-beta-1,4-D-glucopyranoside) [Kaper 2000]; F426Y (mutant with unchanged pH optimum, slight increased Km and slight reduced turnover number for 2-nitrophenyl-beta-1,4-D-glucopyranoside) [Kaper 2000]; M424K (mutant with increased pH optimum, slight increased Km and reduced turnover number for 2-nitrophenyl-beta-1,4-D-galactopyranoside) [Kaper 2000]; R170A/R220A/Y227F (mutant enzyme occurs as dimer) [Nakabayashi 2014]; R170A/R220A/Y227F/R448E (mutant enzyme occurs as monomer, melting temperature is decreased form 110°C for the wild-type enzyme to 73-75°C for the mutant enzyme) [Nakabayashi 2014]; R170A/R220A/Y227F/R449R (mutant enzyme occurs as monomer, melting temperature is decreased form 110°C for the wild-type enzyme to 73-75°C for the mutant enzyme) [Nakabayashi 2014]; R170A/R220A/Y227F/R459G (mutant enzyme occurs as monomer, melting temperature is decreased form 110°C for the wild-type enzyme to 73-75°C for the mutant enzyme) [Nakabayashi 2014]
Subunits in Pyrococcus furiosus: tetramer (composed of 4 identical subunits, X-ray diffraction study) [Kaper 2000]; dimer (2 * 55000, SDS-PAGE after heating at 95°C,mutant enzyme R170A/R220A/Y227F) [Nakabayashi 2014]; monomer (1 * 50000, mutant enzyme R170A/R220A/Y227F/R459G, SDS-PAGE) [Nakabayashi 2014]; monomer (1 * 71000, mutant enzyme R170A/R220A/Y227F/R448E, SDS-PAGE) [Nakabayashi 2014]; monomer (1 * 96000, mutant enzyme R170A/R220A/Y227F/R449R, SDS-PAGE) [Nakabayashi 2014]; tetramer (wild-type enzyme) [Nakabayashi 2014]
Molecular weight in Pyrococcus furiosus: 54600 Da (deduced from amino acid composition) [Bauer 1996]; 23600 Da (wild-type enzyme tetramer, gel filtration) [Nakabayashi 2014]; 50000 Da (mutant enzyme R170A/R220A/Y227F/R459G, monomer, gel filtration) [Nakabayashi 2014]; 55000 Da (2 * 55000, SDS-PAGE after heating at 95°C,mutant enzyme R170A/R220A/Y227F) [Nakabayashi 2014]; 71000 Da (mutant enzyme R170A/R220A/Y227F/R448E, monomer, gel filtration) [Nakabayashi 2014]; 96000 Da (mutant enzyme R170A/R220A/Y227F/R449R, monomer, gel filtration) [Nakabayashi 2014]; 136000 Da (mutant enzyme R170A/R220A/Y227F, dimer, gel filtration) [Nakabayashi 2014]; 120000 Da (dimer) [Li 2013]
pH optimum in Pyrococcus furiosus: 4 (for 2-nitrophenyl-beta-1,4-D-galactopyranoside-6-phosphate) [Kaper 2000]; 5 (for 2-nitrophenyl-beta-1,4-D-gluco- and galactopyranoside) [Kaper 2000]; 5 (assay at) [Nagatomo 2005]; 5.5 (assay at) [Oh 2013, Kim 2010]; 6 [Li 2013]
pH range in Pyrococcus furiosus: 5-7 (pH 5.0: about 60% of maximal activity, pH 7.0: about 80% of maximal activity) [Li 2013]
Temperature optimum in Pyrococcus furiosus: 70-90 °C (assay at) [Nagatomo 2005]; 95 °C (assay at) [Oh 2013]; 100 °C [Li 2013]; 110 °C [Young 2008]; 85 °C [Kim 2010]
Temperature range in Pyrococcus furiosus: 70-110 °C (70°C: about 45% of maximal activity, 110°C: about 30% of maximal activity) [Li 2013]
pI in Pyrococcus furiosus: 4.4 [Li 2013]
pH stability in Pyrococcus furiosus: 5-8 (37°C, 1 h incubation, the enzyme retains more than 80% of its maximum activity) [Li 2013]
Thermal stability in Pyrococcus furiosus: 100 °C (half life: 85 h) [Bauer 1996]; hyperthermostable native enzyme, thermostability is even increased by immobilization on gelatin [Nagatomo 2005]; 90 °C (enzyme immobilized on gelatin, completely stable for one month) [Nagatomo 2005]; 80 °C (no thermal unfolding at 200 MPa and 400 MPa) [Bruins 2009]; 122 °C (melting point at 50 MPa in Tris buffer, pH 7.5) [Bruins 2009]; oligomerization contributes to thermostability [Nakabayashi 2014]; 70-80 °C (mutant enzymes R170A/R220A/Y227F/R448E, R170A/R220A/Y227F/R449R or R170A/R220A/Y227F/R459G are immediately inactivated) [Nakabayashi 2014]; 73-75 °C (melting temperature of mutant enzymes R170A/R220A/Y227F/R448E, R170A/R220A/Y227F/R449R or R170A/R220A/Y227F/R459G) [Nakabayashi 2014]; 102 °C (Tm-value of mutant enzyme R170A/R220A/Y227F) [Nakabayashi 2014]; 110 °C (melting temperature of tetrameric wild-type enzyme) [Nakabayashi 2014]; 30-120 °C (the enzyme retains more than 80% of its maximum activity from 30°C to 120°C) [Li 2013]
Stability in Pyrococcus furiosus: enzyme is highly piezostable and thermostable, with increased enzyme inactivation at 25°C and pressures from 100 to 300 MPa. At a constant pressure of 400 MPa, no enzyme inactivation occurrs. Enzyme has an unfolding pressure of 800 MPa at 85°C. Two-step inactivation process due to pressure, which is most pronounced at low temperatures. An increase in pH from 5.5 to 6.5 has a stabilizing effect [Bruins 2009]
Crystal structure in Pyrococcus furiosus: 3.3 A resolution [Kaper 2000]; mutant enzyme R170A/R220A/Y227F, hanging-drop vapour-diffusion method, the structure is determined at 2.35 A resolution, stable homotetrameric structure, a dimeric form of the enzyme is constructed and its crystal structure is solved at a resolution of 1.70 A [Nakabayashi 2014]
Cloning in Pyrococcus furiosus: expression in Escherichia coli [Kaper 2000]; expressed in Escherichia coli BL21 [Nakabayashi 2014]; cloned in frame with the Saccharomyces cerecisiae a-factor secretory signal and expressed in Pichia pastoris strain X-33 [Li 2013]
Purification in Pyrococcus furiosus: to homogeneity, recombinant enzyme [Kaper 2000]; wild-type and mutant enzyme R170A/R220A/Y227F [Nakabayashi 2014]
Application in Pyrococcus furiosus: synthesis (synthesis of glycoconjugates and oligosaccharides) [Kaper 2000]; biotechnology (immobilization of the enzyme on gelatin, overview, the very stable gelatin-immobilized enzyme can be used in continuous synthesis of beta-glucosides by transglucosylation) [Nagatomo 2005]; synthesis (preparation of lactose-free pasteurized milk with a recombinant thermostable beta-glucosidase) [Li 2013]; synthesis (glucose production from cellulose material using beta-glucosidase from Pyrococcus furioses and endocellulase from Pyrococcus horikoshii. The combination reaction can produce only glucose without the other oligosaccharides from phosphoric acid swollen Avicel) [Kim 2010]; degradation (beta-glucan can be completely degraded to glucose at high temperature with a combination of the hyperthermophile Pyrococcus furiosus endocellulase (EGPf) and beta-glucosidase (BGLPf). beta-Glucans are polysaccharides of D-glucose monomers formed by beta(1->3),(1->4) mixed-linkage bonds. They occur most commonly as cellulose in plants, in the bran of cereal grains, the cell wall of baker's yeast, and in certain fungi, mushrooms, and bacteria) [Kataoka 2014]
Names used in Pyrococcus furiosus: CelB [Kaper 2000, Young 2008]; BGLPf [Nakabayashi 2014, Kataoka 2014]; PF0073 (locus name) [Kim 2010]

References:
[Bauer 1996] Bauer, M.W.; Bylina, E.J.; Swanson, R.V.; Kelly, R.M. Comparison of a beta-glucosidase and a beta-mannosidase from the hyperthermophilic archaeon Pyrococcus furiosus. Purification, characterization, gene cloning, and sequence analysis (1996), J. Biol. Chem., 271, 23749-23755.
[Kaper 2000] Kaper, T.; Lebbink, J.H.G.; Pouwels, J.; Kopp, J.; Schulz, G.E.; van der Oost, J.; de Vos, W.M. Comparative structural analysis and substrate specificity engineering of the hyperthermostable beta-glucosidase CelB from Pyrococcus furiosus (2000), Biochemistry, 39, 4963-4970.
[Nagatomo 2005] Nagatomo, H.; Matsushita, Y.; Sugamoto, K.; Matsui, T. Preparation and properties of gelatin-immobilized beta-glucosidase from Pyrococcus furiosus (2005), Biosci. Biotechnol. Biochem., 69, 128-136.
[Bruins 2009] Bruins, M.E.; Meersman, F.; Janssen, A.E.; Heremans, K.; Boom, R.M. Increased susceptibility of beta-glucosidase from the hyperthermophile Pyrococcus furiosus to thermal inactivation at higher pressures (2009), FEBS J., 276, 109-117.
[Hansson 2001a] Hansson, T.; Adlercreutz, P. Enhanced transglucosylation/hydrolysis ratio of mutants of Pyrococcus furiosus beta-glucosidase: effects of donor concentration, water content, and temperature on activity and selectivity in hexanol (2001), Biotechnol. Bioeng., 75, 656-665.
[Nakabayashi 2014] Nakabayashi, M.; Kataoka, M.; Mishima, Y.; Maeno, Y.; Ishikawa, K. Structural analysis of beta-glucosidase mutants derived from a hyperthermophilic tetrameric structure (2014), Acta Crystallogr. Sect. D, 70, 877-888.
[Oh 2013] Oh, H.J.; Shin, K.C.; Oh, D.K. Production of ginsenosides Rg1 and Rh1 by hydrolyzing the outer glycoside at the C-6 position in protopanaxatriol-type ginsenosides using beta-glucosidase from Pyrococcus furiosus (2013), Biotechnol. Lett., 36, 113-119.
[Li 2013] Li, B.; Wang, Z.; Li, S.; Donelan, W.; Wang, X.; Cui, T.; Tang, D. Preparation of lactose-free pasteurized milk with a recombinant thermostable beta-glucosidase from Pyrococcus furiosus (2013), BMC Biotechnol., 13, 73.
[Hansson 2001b] Hansson, T.; Andersson, M.; Wehtje, E.; Adlercreutz, P. Influence of water activity on the competition between beta-glycosidase-catalysed transglycosylation and hydrolysis in aqueous hexanol (2001), Enzyme Microb. Technol., 29, 527-534.
[Young 2008] Young, D.D.; Nichols. J.; Kelly, R.M.; Deiters, A. Microwave activation of enzymatic catalysis (2008), J. Am. Chem. Soc., 130, 10048-10049.
[Kim 2010] Kim, H.W.; Ishikawa, K. Complete saccharification of cellulose at high temperature using endocellulase and beta-glucosidase from Pyrococcus sp. (2010), J. Microbiol. Biotechnol., 20, 889-892.
[Kataoka 2014] Kataoka, M.; Ishikawa, K. Complete saccharification of beta-glucan using hyperthermophilic endocellulase and beta-glucosidase from Pyrococcus furiosus. (2014), Biosci. Biotechnol. Biochem., 78, 1537-1541.
[Gaikwad 1994] Gaikwad, J.; Maheshwari, R. Localization and release of beta-glucosidase in the thermophilic and cellulolytic fungus, Sporotrichum thermophile (1994), Exp. Mycol., 18, 300-310 .
[de Cassia Pereira 2015] de Cassia Pereira, J.; Paganini Marques, N.; Rodrigues, A.; Brito de Oliveira, T.; Boscolo, M.; da Silva, R.; Gomes, E.; Bocchini Martins, D.A. Thermophilic fungi as new sources for production of cellulases and xylanases with potential use in sugarcane bagasse saccharification (2015), J. Appl. Microbiol., 118, 928-939 .
[Bhat 1993] Bhat, K.; Gaikwad, J.; Maheshwari, R. Purification and characterization of an extracellular beta-glucosidase from the thermophilic fungus Sporotrichum thermophile and its influence on cellulase activity (1993), J. Gen. Microbiol., 139, 2825-2832 .
[Karnaouri 2013] Karnaouri, A.; Topakas, E.; Paschos, T.; Taouki, I.; Christakopoulos, P. Cloning, expression and characterization of an ethanol tolerant GH3 beta-glucosidase from Myceliophthora thermophila (2013), PeerJ, 1, e46 .
[Matsuzawa 2016] Matsuzawa, T.; Jo, T.; Uchiyama, T.; Manninen, J.; Arakawa, T.; Miyazaki, K.; Fushinobu, S.; Yaoi, K. Crystal structure and identification of a key amino acid for glucose tolerance, substrate specificity, and transglycosylation activity of metagenomic beta-glucosidase Td2F2 (2016), FEBS J., 283, 2340-2353 .
[Matsuzawa 2017] Matsuzawa, T.; Yaoi, K. Screening, identification, and characterization of a novel saccharide-stimulated beta-glycosidase from a soil metagenomic library (2017), Appl. Microbiol. Biotechnol., 101, 633-646 .
[Bonfa 2018] Bonfa, E.; de Souza Moretti, M.; Gomes, E.; Bonilla-Rodriguez, G. Biochemical characterization of an isolated 50kDa beta-glucosidase from the thermophilic fungus Myceliophthora thermophila M.7.7 (2018), Biocatal. Agricult. Biotechnol., 13, 311-318 .